A KEGG ortholog group

Pathways
* Virion - Orthopoxvirus (map03268)
* Virion - Lassa virus and SFTS virus (map03273)
* ECM-receptor interaction (map04512)
* Cytoskeleton in muscle cells (map04820)
* Hypertrophic cardiomyopathy (map05410)
* Arrhythmogenic right ventricular cardiomyopathy (map05412)
* Dilated cardiomyopathy (map05414)
* Viral myocarditis (map05416)

Diseases
* Muscular dystrophy-dystroglycanopathy type A (H00120)
* Limb-girdle muscular dystrophy (H00593)
* Muscular dystrophy-dystroglycanopathy type C (H01959)
* Muscular dystrophy-dystroglycanopathy (H02307)

This ortholog is dystroglycan 1.
KEGG ortholog K06265
Symbol: DAG1

Genes in model organisms
* Homo sapiens (human): DAG1
* Mus musculus (house mouse): Dag1
* Drosophila melanogaster (fruit fly): Dg
* Caenorhabditis elegans (nematode): dgn-1
* Rattus norvegicus (rat): Dag1
* Danio rerio (zebrafish): dag1

Cross-references
* GO: 0016011

References
* Williamson RA et al. Dystroglycan is essential for early embryonic development: disruption of Reichert's membrane in Dag1-null mice. Hum Mol Genet 6:831-41 (1997) PMID:9175728
